rhamnulose-1-phosphate aldolase
EC 4.1.2.19
Class: Lyases > Carbon-carbon lyases > Aldehyde-lyases
Systematic name: L-rhamnulose-1-phosphate (S)-lactaldehyde-lyase (glycerone-phosphate-forming)
Also called: rhamnulose phosphate aldolase; L-rhamnulose 1-phosphate aldolase; L-rhamnulose-phosphate aldolase; L-rhamnulose-1-phosphate lactaldehyde-lyase

Reaction:
* L-rhamnulose 1-phosphate = glycerone phosphate + (S)-lactaldehyde

Reactions in KEGG:
* L-Xylulose 1-phosphate <=> Glycerone phosphate + Glycolaldehyde (R01785)
* L-Rhamnulose 1-phosphate <=> Glycerone phosphate + (S)-Lactaldehyde (R02263)

Substrates:
* L-rhamnulose 1-phosphate

Products:
* glycerone phosphate; (S)-lactaldehyde

Pathways:
* Pentose and glucuronate interconversions (map00040)
* Fructose and mannose metabolism (map00051)
* Metabolic pathways (map01100)
* Microbial metabolism in diverse environments (map01120)

Orthologs:
* rhamnulose-1-phosphate aldolase (rhaD, K01629): E. coli rhaD

History:
* EC 4.1.2.19 created 1972

References:
* Chiu TH and Feingold DS. L-rhamnulose 1-phosphate aldolase from Escherichia coli. Crystallization and properties. Biochemistry 8:98-108 (1969) PMID:4975916
* SAWADA H and TAKAGI Y. THE METABOLISM OF L-RHAMNOSE IN ESCHERICHIA COLI. 3. L-RHAMULOSE-PHOSPHATE ALDOLASE. Biochim Biophys Acta 92:26-32 (1964) PMID:14243785
